Organism: Homo sapiens
EC: 2.7.7.83; 2.7.7.23

## Function
Converts UDP and GlcNAc-1-P into UDP-GlcNAc, and UDP and GalNAc-1-P into UDP-GalNAc. Isoform AGX1 has 2 to 3 times higher activity towards GalNAc-1-P, while isoform AGX2 has 8 times more activity towards GlcNAc-1-P.

## Reactions catalysed
N-Acetyl-glucosamine 1-phosphate + Uridine triphosphate => Uridine diphosphate-N-acetylglucosamine + Pyrophosphate

Enzyme or complex: UDP-N-acetylhexosamine pyrophosphorylase (UAP1, UniProt Q16222)